Indole-3-acetyl-beta-1-D-glucoside (cpd02578) in ModelSEED biochemistry

formula C16H19NO7, charge 0, mass 337.0

Formed in:
- UDP-glucose + Indoleacetate <=> UDP + Indole-3-acetyl-beta-1-D-glucoside (rxn11976)
Consumed in:
- L-Inositol + Indole-3-acetyl-beta-1-D-glucoside <=> D-Glucose + Indole-3-acetyl-myo-inositol (rxn03009, EC 2.3.1.72)